Glutathione biosynthesis in Escherichia coli O45:K1 (strain S88 / ExPEC)

Class: Sulfur metabolism

Sub-pathway: glutathione from L-cysteine and L-glutamate
Step 1 of 2: Glutamate--cysteine ligase, gene gshA (ECS88_2955), UniProt B7MKG2, EC 6.3.2.2
  L-cysteine + L-glutamate + ATP = gamma-L-glutamyl-L-cysteine + ADP + phosphate + H(+) [RHEA:13285]
  Evidence for the pathway: by sequence model
